mmu-miR-342-3p
Mus musculus, miRTarBase

Content: experimentally tested microRNA to target interactions; genes are those of the organism named

Repressed targets with strong evidence (1):
- Zbtb7a (zinc finger and BTB domain containing 7a): Luciferase reporter assay, Western blotting, qRT-PCR (site UGUGUGUGUGUGAGUGUGUGAGA); PMID 37490505

Weak evidence from HITS-CLIP, PMID 19536157 (13):
Agpat4 Arhgef15 Arnt Cadm2 D16Ertd472e Gad2 Lrp8 Pax3 Selenot Tmem8b Trp53i11 Wdcp Zdhhc24

Weak evidence from HITS-CLIP, PMID 21258322 (70):
- Frmd3 (FERM domain containing 3)
- Mrpl35 (mitochondrial ribosomal protein L35)
- Clec7a (C-type lectin domain family 7, member a)
- Zdhhc7 (zinc finger, DHHC domain containing 7)
- Plekhg1 (pleckstrin homology and RhoGEF domain containing G1)
- Pttg1 (pituitary tumor-transforming gene 1)
- Fam53c (family with sequence similarity 53, member C)
- Mtus1 (mitochondrial tumor suppressor 1)
- Sfn (stratifin)
- Zfp839 (zinc finger protein 839)
- Hook3 (hook microtubule tethering protein 3)
- Mmab (methylmalonic aciduria (cobalamin deficiency) cblB type homolog (human))
- Prr5 (proline rich 5 (renal))
- Wdr59 (WD repeat domain 59)
- Ociad2 (OCIA domain containing 2)
- Arhgef9 (CDC42 guanine nucleotide exchange factor 9)
- Ubtf (upstream binding transcription factor, RNA polymerase I)
- Slc7a11 (solute carrier family 7 (cationic amino acid transporter, y+ system), member 11)
- Fbxl17 (F-box and leucine-rich repeat protein 17)
- F11r (F11 receptor)
- Ets1 (Ets proto-oncogene 1, transcription factor)
- E2f1 (E2F transcription factor 1)
- Cpne3 (copine III)
- Atxn7 (ataxin 7)
- Vav1 (vav guanine nucleotide exchange factor 1)
- Itgam (integrin alpha M)
- Gpd1l (glycerol-3-phosphate dehydrogenase 1-like)
- Ino80d (INO80 complex subunit D)
- Midn (midnolin)
- Drc5 (dynein regulatory complex subunit 5)
- Ctif (CBP80/20-dependent translation initiation factor)
- Pgbd1 (piggyBac transposable element derived 1)
- Spock2 (sparc/osteonectin, cwcv and kazal-like domains proteoglycan 2)
- Akirin1 (akirin 1)
- Pus7 (pseudouridylate synthase 7)
- Trak1 (trafficking protein, kinesin binding 1)
- Mef2a (myocyte enhancer factor 2A)
- Ccdc25 (coiled-coil domain containing 25)
- Lcorl (ligand dependent nuclear receptor corepressor-like)
- Pck1 (phosphoenolpyruvate carboxykinase 1, cytosolic)
- Ephx3 (epoxide hydrolase 3)
- Cry2 (cryptochrome circadian regulator 2)
- Zfp689 (zinc finger protein 689)
- Prrg4 (proline rich Gla (G-carboxyglutamic acid) 4 (transmembrane))
- Creb5 (cAMP responsive element binding protein 5)
- Acvr1b (activin A receptor, type 1B)
- Trmt10a (tRNA methyltransferase 10A)
- Arf3 (ARF GTPase 3)
- Xpnpep3 (X-prolyl aminopeptidase 3, mitochondrial)
- Atm (ataxia telangiectasia mutated)
- Ppp1r26 (protein phosphatase 1, regulatory subunit 26)
- Tmem201 (transmembrane protein 201)
- Spryd3 (SPRY domain containing 3)
- Kcna4 (potassium voltage-gated channel, shaker-related subfamily, member 4)
- Iqsec3 (IQ motif and Sec7 domain 3)
- Pak4 (p21 (RAC1) activated kinase 4)
- Usp45 (ubiquitin specific petidase 45)
- Nfatc4 (nuclear factor of activated T cells, cytoplasmic, calcineurin dependent 4)
- Pacs2 (phosphofurin acidic cluster sorting protein 2)
- Coa5 (cytochrome C oxidase assembly factor 5)
- Ly6g6d (lymphocyte antigen 6 family member G6D)
- Bbc3 (BCL2 binding component 3)
- Prrg3 (proline rich Gla (G-carboxyglutamic acid) 3 (transmembrane))
- Cisd2 (CDGSH iron sulfur domain 2)
- Cd3d (CD3 antigen, delta polypeptide)
- Gid4 (GID complex subunit 4, VID24 homolog)
- Tfcp2l1 (transcription factor CP2-like 1)
- Fubp1 (far upstream element (FUSE) binding protein 1)
- Prdm2 (PR domain containing 2, with ZNF domain)
- Zfp663 (zinc finger protein 663)

Weak evidence from HITS-CLIP, PMID 23142080 (7):
- Dcp2 (decapping mRNA 2)
- Arhgap23 (Rho GTPase activating protein 23)
- Mbtps2 (membrane-bound transcription factor peptidase, site 2)
- Nceh1 (neutral cholesterol ester hydrolase 1)
- Igfbp3 (insulin-like growth factor binding protein 3)
- Ehmt1 (euchromatic histone methyltransferase 1)
- Dapk1 (death associated protein kinase 1)

Weak evidence from HITS-CLIP, PMID 23597149 (9):
Acot11, Atl2, Bsn, Cbln3, Dzank1, Ifit3, Ifit3b, Plcl1, Rapgef3

Weak evidence from HITS-CLIP, PMID 25083871 (10):
Aff1, Atg16l1, Kdm4a, Lman2, Rmi2, Scamp1, Sema6d, Tirap, Tmod2, Wdr43

Weak evidence from HITS-CLIP, PMID 26203562 (1):
Slc43a2
